EC 7.4.2.13: ABC-type tyrosine transporter

Class: Translocases (EC 7.-.-.-) > Catalysing the translocation amino acids and peptides (EC 7.4.-.-) > Linked to the hydrolysis of a nucleoside triphosphate (EC 7.4.2.-)
Reaction catalysed:
- L-tyrosine(out) + ATP + H2O = L-tyrosine(in) + ADP + phosphate + H(+)
Rhea reactions: L-tyrosine(out) + ATP + H2O = L-tyrosine(in) + ADP + phosphate + H(+) (RHEA:62584)
Comments:
- An ATP-binding cassette (ABC) type transporter, characterized by the presence of two similar ATP-binding domains/proteins and two integral membrane domains/proteins.
- The enzyme, found in Clostridioides, interacts with an extracytoplasmic substrate binding lipoprotein and mediates the import of L-tyrosine.
- L-phenylalanine is also tranported however with lower efficiency.

Swiss-Prot proteins (1 in 1 organisms):
- Clostridioides difficile (strain R20291) (Peptoclostridium difficile): CDR20291_0806 (P0DX43)
